Text mining of the figure suggests these Homo sapiens genes: CYP2E1, TLR4, NANOG, C2

Caption: Interactions between alcohol-induced mechanisms leading to hepatic carcinogenesis. Alcohol mediates several mechanisms of hepatocyte proliferation and carcinogenesis. These include pathways of ethanol metabolism, which generate acetaldehyde and induction of CYP2E1, both of which promote generation of reactive oxygen species, lipid peroxidation, and DNA strand breaks. Alcohol leads to hypomethylation of DNA and also harms the retinoic acid pathway; both of these promote oncogene activation and induce carcinogenesis. Several host factors, for example gene polymorphisms (C282Y heterozygosity and CYP2E1 c2) lead to enhanced incidence of carcinogenesis. Iron overload and neoangiogenesis are both associated with alcoholic liver disease and HCC. Finally, the immune system is of major importance, with NK cells having a protective effect and TLR4/Nanog promoting the alcohol-induced occurrence of HCC
Paper: Mechanisms of alcohol-induced hepatocellular carcinoma. Sreetha Sidharthan, et al. Hepatol Int. ;8(2):452-457. PMC4219592, Fig. 1
Pathway figure: Interactions between alcohol-induced mechanisms leading to hepatic carcinogenesis
